Pathway figure: Models of VSR Traffic.(A) Selective VSR transport to the PVC
Paper: Mechanisms and Concepts Paving the Way towards a Complete Transport Cycle of Plant Vacuolar Sorting Receptors. Carine De Marcos Lousa, et al. Plant Cell. 2012 May;24(5):1714-1732. PMC3442565, F3
Text mining of the figure suggests these Homo sapiens genes: CLTB, CLTA, CISH, CLTC, TG

Caption: Models of VSR Traffic.(A) Selective VSR transport to the PVC. VSR transport to the PVC is a selective process that depends on the conserved Tyr residue in a canonical YXXФ motif present in all VSRs (; ; ; ; ). Moreover, this step is likely to occur by clathrin-mediated vesicle budding for transport to the PVC (; ; ; ). CCV could either bud from the Golgi, the PCR/TGN, or both. The mechanism of Golgi-to-PCR/TGN transport is currently unknown but may occur by maturation (m). Selective recycling from the PVC is thought to be mediated by the VPS35/29/26 retromer core complex to prevent receptor degradation in the vacuole (; ; ; ; ). This retrieval step also depends on sorting signals on the VSR tail (; ), leading to gradual PVC maturation (m) to form the LPVC (). Changes in the delimiting membrane by microautophagy could contribute to this maturation step via the ESCRT pathway, as interference with one of its components causes reduced internalization of vesicles and induced secretion of vacuolar cargo (; ). Further transport of soluble cargo from the LPVC to the vacuole is dependent on the sequential action of Rab5 and Rab7 GTPases (, ), which are localized to the LPVC and vacuolar membrane, respectively. The destination organelle for the recycling routes from the PVC and the vacuole are unknown (indicated with a question mark).(B) Alternative model for VSR transport. This model represents alternative transport pathways suggested for VSR trafficking, and individual steps are not mutually dependent on each other and could be combined with aspects of the model in (A). ER export of VSRs by a COPII-independent mechanism has been proposed based on the ability of an ER-retained VSR-calnexin fusion to coretain soluble cargo (). Localization of retromer components at the TGN led to the hypothesis that VSRs could be retrieved from the PCR/TGN (), whereas arrival at the PVC would be by bulk flow and TGN maturation (). It has also been suggested that VSR trafficking may involve a recycling step to and from the PCR/TGN via the plasma membrane to mediate endocytosis of specific cargo molecules (). The destination organelle for the COPII-independent VSR export pathway and the retromer-mediated recycling are unknown (indicated with a question mark).
